EC 1.1.1.28: D-lactate dehydrogenase (BRENDA) (part 4 of 6)

Protein in Lactobacillus helveticus: P30901 [Liu 2020]
Substrates and products in Lactobacillus helveticus: D-lactate + NAD+ + H+ -> pyruvate + NADH [Liu 2020]; D-lactate + nicotinamide cytosine dinucleotide -> pyruvate + reduced nicotinamide cytosine dinucleotide [Liu 2020]
KM in Lactobacillus helveticus: 0.28 mM for NAD+ (wild-type, pH not specified in the publication, temperature not specified in the publication) [Liu 2020]; 0.65 mM for nicotinamide cytosine dinucleotide (mutant V152R, pH not specified in the publication, temperature not specified in the publication) [Liu 2020]; 0.66 mM for nicotinamide cytosine dinucleotide (mutant V152R/I177K/N213I, pH not specified in the publication, temperature not specified in the publication) [Liu 2020]; 0.87 mM for NAD+ (mutant V152R/I177K, pH not specified in the publication, temperature not specified in the publication) [Liu 2020]; 0.92 mM for NAD+ (mutant V152R, pH not specified in the publication, temperature not specified in the publication) [Liu 2020]; 1.05 mM for NAD+ (mutant V152R/I177K/N213I, pH not specified in the publication, temperature not specified in the publication) [Liu 2020]; 1.38 mM for nicotinamide cytosine dinucleotide (mutant V152R/I177K, pH not specified in the publication, temperature not specified in the publication) [Liu 2020]; 1.38 mM for nicotinamide cytosine dinucleotide (mutant V152R/N213E, pH not specified in the publication, temperature not specified in the publication) [Liu 2020]; 1.39 mM for nicotinamide cytosine dinucleotide (wild-type, pH not specified in the publication, temperature not specified in the publication) [Liu 2020]; 1.6 mM for NAD+ (mutant V152R/N213E, pH not specified in the publication, temperature not specified in the publication) [Liu 2020]
kcat in Lactobacillus helveticus: 0.08 s-1 for NAD+ (mutant V152R/I177K/N213I, pH not specified in the publication, temperature not specified in the publication) [Liu 2020]; 0.08 s-1 for NAD+ (mutant V152R/N213E, pH not specified in the publication, temperature not specified in the publication) [Liu 2020]; 0.62 s-1 for NAD+ (mutant V152R/I177K, pH not specified in the publication, temperature not specified in the publication) [Liu 2020]; 0.66 s-1 for nicotinamide cytosine dinucleotide (wild-type, pH not specified in the publication, temperature not specified in the publication) [Liu 2020]; 2.02 s-1 for nicotinamide cytosine dinucleotide (mutant V152R/I177K/N213I, pH not specified in the publication, temperature not specified in the publication) [Liu 2020]; 2.14 s-1 for NAD+ (mutant V152R, pH not specified in the publication, temperature not specified in the publication) [Liu 2020]; 2.84 s-1 for NAD+ (wild-type, pH not specified in the publication, temperature not specified in the publication) [Liu 2020]; 2.95 s-1 for nicotinamide cytosine dinucleotide (mutant V152R/N213E, pH not specified in the publication, temperature not specified in the publication) [Liu 2020]; 3.61 s-1 for nicotinamide cytosine dinucleotide (mutant V152R, pH not specified in the publication, temperature not specified in the publication) [Liu 2020]; 4.51 s-1 for nicotinamide cytosine dinucleotide (mutant V152R/I177K, pH not specified in the publication, temperature not specified in the publication) [Liu 2020]
kcat/KM in Lactobacillus helveticus: 0.05 mM-1 s-1 for NAD+ (mutant V152R/N213E, pH not specified in the publication, temperature not specified in the publication) [Liu 2020]; 0.074 mM-1 s-1 for NAD+ (mutant V152R/I177K/N213I, pH not specified in the publication, temperature not specified in the publication) [Liu 2020]; 0.48 mM-1 s-1 for nicotinamide cytosine dinucleotide (wild-type, pH not specified in the publication, temperature not specified in the publication) [Liu 2020]; 0.71 mM-1 s-1 for NAD+ (mutant V152R/I177K, pH not specified in the publication, temperature not specified in the publication) [Liu 2020]; 2.1 mM-1 s-1 for nicotinamide cytosine dinucleotide (mutant V152R/N213E, pH not specified in the publication, temperature not specified in the publication) [Liu 2020]; 2.3 mM-1 s-1 for NAD+ (mutant V152R, pH not specified in the publication, temperature not specified in the publication) [Liu 2020]; 3.1 mM-1 s-1 for nicotinamide cytosine dinucleotide (mutant V152R/I177K/N213I, pH not specified in the publication, temperature not specified in the publication) [Liu 2020]; 3.3 mM-1 s-1 for nicotinamide cytosine dinucleotide (mutant V152R/I177K, pH not specified in the publication, temperature not specified in the publication) [Liu 2020]; 5.6 mM-1 s-1 for nicotinamide cytosine dinucleotide (mutant V152R, pH not specified in the publication, temperature not specified in the publication) [Liu 2020]; 10.1 mM-1 s-1 for NAD+ (wild-type, pH not specified in the publication, temperature not specified in the publication) [Liu 2020]
Function in Lactobacillus helveticus: metabolism (amino acid residues I177 and N213 form a gate guarding the NAD adenine moiety binding cavity) [Liu 2020]
Variants in Lactobacillus helveticus: V152R (catalytic efficiency with NAD analogue nicotinamide cytosine dinucleotide is 2.4fold higher than that with NAD) [Liu 2020]; V152R/I177K (mutant shows good activity with NAD analogue nicotinamide cytosine dinucleotide and reduced activity with NAD) [Liu 2020]; V152R/I177K/N213I (triple mutant shows high preference or activity with NAD analogue nicotinamide cytosine dinucleotide) [Liu 2020]; V152R/N213E (mutant shows good activity with NAD analogue nicotinamide cytosine dinucleotide and reduced activity with NAD) [Liu 2020]; V152R/V210N/N213E (triple mutant shows high preference or activity with NAD analogue nicotinamide cytosine dinucleotide) [Liu 2020]

Protein in Staphylococcus sp.: studied in [Garvie 1980]; isolated as high producer of enzyme, growth under anaerobic conditions [Isobe 2002]
Natural substrates and products in Staphylococcus sp.: (R)-lactate + NAD+ -> pyruvate + NADH [Garvie 1980]
Substrates and products in Staphylococcus sp.: (R)-lactate + NAD+ <=> pyruvate + NADH [Isobe 2002]; 2-oxobutyrate + NADH <=> 2-hydroxybutyrate + NAD+ (11% of activity with pyruvate) [Isobe 2002]; DL-2-hydroxybutyrate + NAD+ <=> 2-oxobutyrate + NADH (3% of activity with (R)-lactate) [Isobe 2002]; methylpyruvate + NADH <=> ? + NAD+ (84% of activity with pyruvate) [Isobe 2002]; specific for NAD+/NADH [Isobe 2002]; pyruvate + NADH + H+ <=> (R)-lactate + NAD+ [Isobe 2002]
Cofactors in Staphylococcus sp.: NAD+ [Garvie 1980, Isobe 2002]; NADH [Garvie 1980, Isobe 2002]
Inhibitors (-) in Staphylococcus sp.: ADP [Garvie 1980]; ATP [Garvie 1980]; iodoacetamide [Garvie 1980]; iodoacetate [Garvie 1980]; oxamate [Garvie 1980]; not inhibitory: LiCl, MnCl2, NiCl2, CoCl2, MgCl2, CuSO4, AlCl3, hydroxylamaine, hydrazine [Isobe 2002]; phenylhydrazine (up to 45% inhibition) [Isobe 2002]; ZnSO4 (1 mM, 80% inhibition, EDTA restores) [Isobe 2002]
KM in Staphylococcus sp.: 0.67 mM for pyruvate (pH 8.0, 25°C) [Isobe 2002]; 2.3 mM for 2-oxobutyrate (pH 8.0, 25°C) [Isobe 2002]; 8.5 mM for (R)-lactate (pH 8.0, 25°C) [Isobe 2002]; 19 mM for DL-2-hydroxybutyrate (pH 8.0, 25°C) [Isobe 2002]
Specific activity in Staphylococcus sp.: 1710 µmol/min/mg (pH 8.0, 25°C) [Isobe 2002]
Subunits in Staphylococcus sp.: dimer (2 * 32000, SDS-PAGE) [Isobe 2002]; N-terminal amino acid sequence [Isobe 2002]
Molecular weight in Staphylococcus sp.: 32000 Da (2 * 32000, SDS-PAGE) [Isobe 2002]; 64000 Da (gel filtration) [Isobe 2002]
pH optimum in Staphylococcus sp.: 5 (substrate pyruvate) [Isobe 2002]; 8.2 (substrate D-lactate) [Isobe 2002]
Temperature optimum in Staphylococcus sp.: 40 °C [Isobe 2002]
Temperature range in Staphylococcus sp.: 50 °C (33% of activity at 40°C) [Isobe 2002]
pI in Staphylococcus sp.: 4.2 (isoelectric focusing) [Isobe 2002]
pH stability in Staphylococcus sp.: 5.5-8.5 [Isobe 2002]

Protein in Limosilactobacillus fermentum: studied in [Garvie 1980, Chen 2017]
Natural substrates and products in Limosilactobacillus fermentum: (R)-lactate + NAD+ -> pyruvate + NADH [Garvie 1980]
Substrates and products in Limosilactobacillus fermentum: 2-oxobutanoate + NADH + H+ -> (R)-2-hydroxybutanoate + NAD+ (12.6% of the activity with pyruvate) [Chen 2017]; 3,4-dihydroxyphenylpyruvate + NADH + H+ -> (R)-3,4-dihydroxyphenyllactate + NAD+ (43.1% of the activity with pyruvate) [Chen 2017]; 3-methyl-2-oxobutanoate + NADH + H+ -> (R)-2-hydroxy-3-methylbutanoate + NAD+ (19.4% of the activity with pyruvate) [Chen 2017]; enzyme displays more than 99% enantioselectivity. No substrates: 3-methyl-2-oxopentanoate, 4-methyl-2-oxopentanoate, indole-3-pyruvate [Chen 2017]; phenylpyruvate + NADH + H+ -> (R)-3-phenyllactate + NAD+ (70.4% of the activity with pyruvate) [Chen 2017]; pyruvate + NADH + H+ -> (R)-lactate + NAD+ [Chen 2017]
Cofactors in Limosilactobacillus fermentum: NAD+ [Garvie 1980]; NADH [Garvie 1980]
Inhibitors (-) in Limosilactobacillus fermentum: ADP [Garvie 1980]; ATP [Garvie 1980]; iodoacetamide [Garvie 1980]; iodoacetate [Garvie 1980]; oxamate [Garvie 1980]
KM in Limosilactobacillus fermentum: 20 mM for (R)-lactate [Garvie 1980]; 1.2 mM for NADH (pH 8, 50°C) [Chen 2017]; 1.68 mM for phenylpyruvate (pH 8, 50°C) [Chen 2017]
kcat in Limosilactobacillus fermentum: 67.4 s-1 for NADH (pH 8, 50°C) [Chen 2017]; 122.7 s-1 for phenylpyruvate (pH 8, 50°C) [Chen 2017]
kcat/KM in Limosilactobacillus fermentum: 56.16 mM-1 s-1 for NADH (pH 8, 50°C) [Chen 2017]; 73.01 mM-1 s-1 for phenylpyruvate (pH 8, 50°C) [Chen 2017]
Subunits in Limosilactobacillus fermentum: x * 43000, SDS-PAGE [Chen 2017]
pH optimum in Limosilactobacillus fermentum: 8.6 [Garvie 1980]; 8 [Chen 2017]
pH range in Limosilactobacillus fermentum: 7-9 (more than 90% of maximum activity) [Chen 2017]; 10 (70% residual activity) [Chen 2017]
Temperature optimum in Limosilactobacillus fermentum: 50 °C [Chen 2017]
Thermal stability in Limosilactobacillus fermentum: 50 °C (5 min, 98% inactivation) [Garvie 1980]
Cloning in Limosilactobacillus fermentum: expression in Escherichia coli [Chen 2017]
Names used in Limosilactobacillus fermentum: D-LDH0653 [Chen 2017]

Protein in Cornu aspersum: land snail [Storey 1977, Long 1979]
Natural substrates and products in Cornu aspersum: (R)-lactate + NAD+ <=> pyruvate + NADH [Storey 1977, Long 1979]
Substrates and products in Cornu aspersum: alpha-ketobutyrate + NADH -> 2-hydroxybutyrate + NAD+ [Long 1979]
Cofactors in Cornu aspersum: NAD+ [Storey 1977, Long 1979]; NADH [Storey 1977, Long 1979]
Inhibitors (-) in Cornu aspersum: pyruvate [Storey 1977]; pyruvate (no inhibition) [Long 1979]
KM in Cornu aspersum: 0.015 mM for NADH [Storey 1977]; 0.02 mM for NAD+ [Storey 1977]; 0.42 mM for pyruvate [Storey 1977]; 3.2 mM for (R)-lactate [Storey 1977]; 0.01 mM for NADH [Long 1979]; 0.12 mM for NAD+ [Long 1979]; 0.33 mM for pyruvate [Long 1979]; 4.8 mM for (R)-lactate [Long 1979]; 10 mM for alpha-Ketobutyrate [Long 1979]
Source tissue in Cornu aspersum: brain [Storey 1977]; foot [Storey 1977, Long 1979]; heart [Storey 1977]; hepatopancreas [Storey 1977]; kidney [Storey 1977]
Subunits in Cornu aspersum: tetramer (4 * 34000, SDS-PAGE) [Storey 1977]; dimer (2 * 35000-40000, analytical ultracentrifugation) [Long 1979]
Molecular weight in Cornu aspersum: 34000 Da (4 * 34000, SDS-PAGE) [Storey 1977]; 140000 Da (gel filtration) [Storey 1977]
pH optimum in Cornu aspersum: 6.4 (reduction of pyruvate) [Storey 1977]; 9 (oxidation of (R)-lactate) [Storey 1977]; 6 (pyruvate reduction) [Long 1979]; 8.2-9.7 ((R)-lactate oxidation) [Long 1979]

Protein in Thermodesulfatator indicus: Thein_0264 (F8A9V0) [Li 2016]
Natural substrates and products in Thermodesulfatator indicus: pyruvate + NADH + H+ -> (R)-lactate + NAD+ [Li 2016]
Substrates and products in Thermodesulfatator indicus: glyoxylate + NADH + H+ <=> hydroxyacetate + NAD+ [Li 2016]; no activity towards L-lactate [Li 2016]; oxaloacetate + NADH + H+ <=> D-malate + NAD+ [Li 2016]; phenylpyruvate + NADH + H+ <=> D-phenyllactate + NAD+ [Li 2016]; pyruvate + NADH + H+ -> (R)-lactate + NAD+ (preferred subtrate) [Li 2016]
Cofactors in Thermodesulfatator indicus: NADH [Li 2016]
Metals and ions in Thermodesulfatator indicus: Co2+ (activates) [Li 2016]; Zn2+ (activates) [Li 2016]
Specific activity in Thermodesulfatator indicus: 30.2 µmol/min/mg (pyruvate reduction, pH 6.0, 70°C) [Li 2016]
Variants in Thermodesulfatator indicus: fermentation conditions are critical for microbial growth and lactic acid secretion, optimization of enzyme and D-lactic acid production by the enzyme from Thermodesulfatator indicus in Bacillus licheniformis strains B11 and BA11, overview. Disruption of the lactate permease LctP in host strains BN11 and BA11 results in reductions in D-lactic acid (28.6 and 35.2%, respectively). Replacement of LctP inhost strain BN11 with the mesophilic permease LldP of Escherichia coli also leads to a 12.1% decrease in D-lactic acid accumulation [Li 2016]
Subunits in Thermodesulfatator indicus: tetramer [Li 2016]
pH optimum in Thermodesulfatator indicus: 6 [Li 2016]
pH range in Thermodesulfatator indicus: 3-11 (activity range) [Li 2016]
Temperature optimum in Thermodesulfatator indicus: 70 °C [Li 2016]
Temperature range in Thermodesulfatator indicus: 30-100 °C (activity range, high activity at 60-80°C) [Li 2016]
Cloning in Thermodesulfatator indicus: gene WP_013906894 , recombinant expression of the enzyme in Bacillus licheniformis strain ATCC 14580 MW3 derivative BL2 with a deleted native gene ldh, encoding L-LDH. Gene WP_013906894 is introduced to redirect the carbon flux, the genes for 2,3-butanediol production, alsS and alsD, are replaced with WP_013906894, giving strains BN11, BN22, BN44, and BN66 [Li 2016]
Application in Thermodesulfatator indicus: synthesis (D-LDH is a candidate for thermophilic D-lactic acid production) [Li 2016]
Names used in Thermodesulfatator indicus: D-isomer specific 2-hydroxyacid dehydrogenase NAD-binding protein [Li 2016]; D-LDH [Li 2016]; D-LDH-like enzyme [Li 2016]; LdhTi [Li 2016]; WP_013906894 [Li 2016]

Protein in Limosilactobacillus reuteri: studied in [Wang 2018b]
Substrates and products in Limosilactobacillus reuteri: 2-oxoglutarate + NADPH + H+ -> (R)-2-hydroxyglutarate + NADP+ [Wang 2018b]; 3,4-dihydroxyphenylpyruvic acid + NADH + H+ -> D-3,4-dihydroxyphenyllactic acid + NAD+ [Wang 2018b]; 3-methyl-2-oxobutanoate + NADH + H+ -> (R)-2-hydroxy-3-methylbutanoate + NAD+ [Wang 2018b]; 4-methyl-2-oxopentanoate + NADH + H+ -> (R)-2-hydroxy-4-methylpentanoate + NAD+ [Wang 2018b]; benzoylformate + NADH + H+ -> phenylglyoxylate + NAD+ [Wang 2018b]; no or poor substrates: 2-oxobutanoate, phenylpyruvate, 4-hydroxyphenylpyruvate [Wang 2018b]
Cofactors in Limosilactobacillus reuteri: NADH (NADH is preferred over NADPH) [Wang 2018b]; NADPH (NADH is preferred over NADPH) [Wang 2018b]
Metals and ions in Limosilactobacillus reuteri: neither inhibitory nor stimulating: Ca2+, K+, Na+, Mn2+, Zn2+, Mg2+, Fe2+, Ni2+ and Co2+ [Wang 2018b]
Inhibitors (-) in Limosilactobacillus reuteri: Cu2+ (5 mM, 21.9% residual activity) [Wang 2018b]; neither inhibitory nor stimulating: Ca2+, K+, Na+, Mn2+, Zn2+, Mg2+, Fe2+, Ni2+ and Co2+ and EDTA [Wang 2018b]
KM in Limosilactobacillus reuteri: 0.09 mM for 3,4-dihydroxyphenylpyruvic acid (cosubstrate NADH, pH 8.0, 25°C) [Wang 2018b]; 0.1 mM for 3,4-dihydroxyphenylpyruvic acid (cosubstrate NADPH, pH 8.0, 25°C) [Wang 2018b]
kcat in Limosilactobacillus reuteri: 0.13 s-1 for 3,4-dihydroxyphenylpyruvic acid (cosubstrate NADPH, pH 8.0, 25°C) [Wang 2018b]; 2.17 s-1 for 3,4-dihydroxyphenylpyruvic acid (cosubstrate NADH, pH 8.0, 25°C) [Wang 2018b]
kcat/KM in Limosilactobacillus reuteri: 1.3 mM-1 s-1 for 3,4-dihydroxyphenylpyruvic acid (cosubstrate NADPH, pH 8.0, 25°C) [Wang 2018b]; 24.07 mM-1 s-1 for 3,4-dihydroxyphenylpyruvic acid (cosubstrate NADH, pH 8.0, 25°C) [Wang 2018b]
Specific activity in Limosilactobacillus reuteri: 83.2 µmol/min/mg (pH 8.0, 25°C) [Wang 2018b]
pH optimum in Limosilactobacillus reuteri: 8 [Wang 2018b]
pH range in Limosilactobacillus reuteri: 3-4 (no activity observed) [Wang 2018b]
Temperature optimum in Limosilactobacillus reuteri: 25 °C [Wang 2018b]
pH stability in Limosilactobacillus reuteri: 4-8 (1 h, more than 80% of maximum activity) [Wang 2018b]
Names used in Limosilactobacillus reuteri: D-LDH82319 [Wang 2018b]

Protein in Staphylococcus epidermidis: studied in [Schmidt 1992, Mazzei 2007, Yao 2016]
Natural substrates and products in Staphylococcus epidermidis: pyruvate + NADH + H+ <=> (R)-lactate + NAD+ [Mazzei 2007]; pyruvate + NADH + H+ -> (R)-lactate + NAD+ [Yao 2016]
Substrates and products in Staphylococcus epidermidis: 2-oxo-4-phenyl-butyric acid + NADH + H+ -> (R)-2-hydroxy-4-phenyl-butyric acid + NAD+ [Schmidt 1992]
Cofactors in Staphylococcus epidermidis: NADH [Schmidt 1992, Mazzei 2007, Yao 2016]; NAD+ [Mazzei 2007]
Metals and ions in Staphylococcus epidermidis: Mn2+ [Mazzei 2007]
Inhibitors (-) in Staphylococcus epidermidis: 2-oxobutyrate (substrate inhibition) [Yao 2016]; L-threonine and 2-hydroxybutyrate do not affect enzyme activity up to 200 mM [Yao 2016]
Specific activity in Staphylococcus epidermidis: 10 µmol/min/mg (commercial preparation) [Mazzei 2007]
Source tissue in Staphylococcus epidermidis: commercial preparation [Mazzei 2007]
Variants in Staphylococcus epidermidis: construction of peroxidase-based biosensors for the selective determination of D,L-lactic acid and L-malic acid in wines, enzyme immobilization, method optimization, overview [Mazzei 2007]
pH optimum in Staphylococcus epidermidis: 8 [Schmidt 1992]; 7.4 (assay at) [Mazzei 2007]
Temperature optimum in Staphylococcus epidermidis: 30 °C [Schmidt 1992]; 37 °C (assay at) [Mazzei 2007]
Stability in Staphylococcus epidermidis: for stabilization of the enzymes 0.15% mercaptoethanol and 1mM EDTA are added to the substrate solution. [Schmidt 1992]
Cloning in Staphylococcus epidermidis: expressed in Escherichia coli BL21(DE3) cells [Yao 2016]
Application in Staphylococcus epidermidis: synthesis (production of (R)-2-hydroxy-4-phenyl-butyric acid, which is a precursor for different ACE-inhibitors) [Schmidt 1992]; diagnostics (the enzyme is useful for selective determination of D,L-lactic acid in wines using peroxidase-based biosensors, method optimization, overview) [Mazzei 2007]
Names used in Staphylococcus epidermidis: D-LDH [Mazzei 2007, Yao 2016]; D-lactate dehydrogenase [Yao 2016]

Protein in Weizmannia coagulans: ldhD (F8RPR8) [Wang 2014]
Natural substrates and products in Weizmannia coagulans: the enzyme shows very low in vivo activity [Wang 2014]; pyruvate + NADH + H+ <=> (R)-lactate + NAD+ [Wang 2014]
Cofactors in Weizmannia coagulans: NAD+ [Wang 2014]; NADH [Wang 2014]
KM in Weizmannia coagulans: 5.9 mM for pyruvate (pH 6.5, 30°C, recombinant enzyme) [Wang 2014]; 9.54 mM for (R)-lactate (pH 6.5, 30°C, recombinant enzyme) [Wang 2014]
kcat in Weizmannia coagulans: 0.07 s-1 for (R)-lactate (pH 6.5, 30°C, recombinant enzyme) [Wang 2014]; 11.3 s-1 for pyruvate (pH 6.5, 30°C, recombinant enzyme) [Wang 2014]
kcat/KM in Weizmannia coagulans: 0.0073 mM-1 s-1 for (R)-lactate (pH 6.5, 30°C, recombinant enzyme) [Wang 2014]; 1.9 mM-1 s-1 for pyruvate (pH 6.5, 30°C, recombinant enzyme) [Wang 2014]
Specific activity in Weizmannia coagulans: crude enzyme, pyruvate reduction in vivo activity is below detection limit [Wang 2014]
Function in Weizmannia coagulans: ldhL, EC 1.1.1.27, transcription levels are higher than those of ldhD [Wang 2014]
Source tissue in Weizmannia coagulans: strain 2-6 is an L-lactic acid producer, it is a homofermentative producer of L-lactic acid with an optical purity of 99% [Wang 2014]
pH optimum in Weizmannia coagulans: 6.5 (recombinant enzyme, pyruvate reduction assay at) [Wang 2014]
Temperature optimum in Weizmannia coagulans: 35 °C [Wang 2014]
Cloning in Weizmannia coagulans: gene ldhD, quantitative enzyme realtime PCR expression analysis during fermentation, recombinant expression of His-tagged enzyme in Escherichia coli strain BL21(DE3) [Wang 2014]
Purification in Weizmannia coagulans: recombinant His-tagged enzyme from Escherichia coli strain BL21(DE3) by nickel affinity chromatography [Wang 2014]
Names used in Weizmannia coagulans: D-nLDH [Wang 2014]; ldhd [Wang 2014]; NAD-dependent D-lactate dehydrogenase [Wang 2014]

Protein in Treponema pallidum: ldhD (O83080) [Deka 2020]
Substrates and products in Treponema pallidum: D-lactate + NAD+ -> pyruvate + NADH + H+ [Deka 2020]; L-lactate + NAD+ -> pyruvate + NADH + H+ (very poor substrate) [Deka 2020]
Specific activity in Treponema pallidum: 0.4 µmol/min/mg (mutant Y101A, substrate L-lactate, 37°C, pH not specified in the publication) [Deka 2020]; 7 µmol/min/mg (wild-type, substrate L-lactate, 37°C, pH not specified in the publication) [Deka 2020]; 172 µmol/min/mg (mutant Y101A, substrate D-lactate, 37°C, pH not specified in the publication) [Deka 2020]; 5000 µmol/min/mg (wild-type, substrate D-lactate, 37°C, pH not specified in the publication) [Deka 2020]
Variants in Treponema pallidum: H296A (loss of activity) [Deka 2020]; R235A (loss of activity) [Deka 2020]; Y101A (strong decrease in activity) [Deka 2020]
Subunits in Treponema pallidum: dimer (2 * 39190, calculated from sequence) [Deka 2020]
Molecular weight in Treponema pallidum: 78100 Da (dynamic light scattering) [Deka 2020]
Thermal stability in Treponema pallidum: 48.7 °C (mutant H296A, melting temperature) [Deka 2020]; 49.1 °C (wild-type, melting temperature) [Deka 2020]; 49.3 °C (wild-type, melting temperature, presence of 20 mM L-lactate) [Deka 2020]; 50.1 °C (wild-type, melting temperature, presence of 20 mM D-lactate) [Deka 2020]; 53.4 °C (wild-type, melting temperature, presence of 5 mM NAD+) [Deka 2020]; 53.5 °C (mutant Y101A, melting temperature) [Deka 2020]; 55.8 °C (mutant R235A, melting temperature) [Deka 2020]
Crystal structure in Treponema pallidum: to 1.38 A resolution. The structure features two domains with a cleft between them. The smaller catalytic domain comprises a central beta-sheet flanked by alpha-helices. The sheet is composed of five parallel strands and one antiparallel one. The larger nucleotide-binding domain harbors a centrally located seven-strand parallel beta-sheet [Deka 2020]
Names used in Treponema pallidum: tp0037 [Deka 2020]

Protein in Lactiplantibacillus plantarum: studied in [Garvie 1980, Okano 2009, Wang 2018a]; enzyme activity appears in late stage of logarithmic growth, increase of activity due to growth in presence of 50 mM sodium acetate [Iino 2003]
Natural substrates and products in Lactiplantibacillus plantarum: (R)-lactate + NAD+ -> pyruvate + NADH [Garvie 1980]; strain NCIMB 8826 produces optically pure D-lactic acid [Okano 2009]
Substrates and products in Lactiplantibacillus plantarum: 2-oxo-4-phenylbutyric acid + reduced acceptor -> (R)-2-hydroxy-4-phenylbutyric acid + acceptor [Wang 2018a]
Cofactors in Lactiplantibacillus plantarum: NAD+ [Garvie 1980]; NADH [Garvie 1980]
Inhibitors (-) in Lactiplantibacillus plantarum: ADP [Garvie 1980]; ATP [Garvie 1980]; iodoacetamide [Garvie 1980]; iodoacetate [Garvie 1980]; oxamate [Garvie 1980]
KM in Lactiplantibacillus plantarum: 0.071 mM for NADH [Garvie 1980]
Function in Lactiplantibacillus plantarum: metabolism (in the organism, xylose is converted into lactic and acetic acids by xylose isomerization by xylose isomerase to xylulose, which is phosphorylated to xylulose 5-phosphate by xylulokinase. Through the phosphoketolase pathway, xylulose 5-phosphate is finally converted to lactic acid and acetic acid in a process known as hetero-lactic acid fermentation) [Okano 2009]
Localisation in Lactiplantibacillus plantarum: soluble [Iino 2003]
Variants in Lactiplantibacillus plantarum: due to the presence of the pentose phosphate pathway, wild-type strain IO-1 produces only L-lactic acid, disruption of the phosphoketolase pathway by deletion of the phosphoketolase 1 gene xpk1 in the L-lactate dehydrogenase gene ldhL1-deficient DELTAxpk1,DELTAldhL1 NCIMB 8826 strain results in strain DELTAldhL1 NCIMB 8826, which produces optically pure D-lactic acid, introduction of the pentose phosphate pathway by introduction of the transketolase gene from Lactococcus lactis IL 1403 into this strain. Xylose fermentation by the mutant strains, overview [Okano 2009]; Y52L (mutant used for synthesis of (R)-2-hydroxy-4-phenylbutyric acid in Pichia pastoris) [Wang 2018a]
Thermal stability in Lactiplantibacillus plantarum: 45 °C (3 min, inactivation) [Garvie 1980]; 50 °C (3 min, inactivation) [Garvie 1980]
Application in Lactiplantibacillus plantarum: synthesis (asymmetric synthesis of (R)-2-hydroxy-4-phenylbutyric acid using recombinant Pichia pastoris expressing the Tyr52Leu variant of D-lactate dehydrogenase from Lactobacillus plantarum. The recombinant yeast cells show catalytic activity at a high concentration of 2-oxo-4-phenylbutyric acid (380 mM, 76 g/l). Under optimized reaction conditions (pH 7.5, 37°C, and 2% glucose), a full conversion with over 95% reaction yield and about 100% product enantiomeric excess is achieved) [Wang 2018a]

Protein in Limulus polyphemus: horseshoe crab [Long 1975, Long 1973]
Natural substrates and products in Limulus polyphemus: (R)-lactate + NAD+ -> pyruvate + NADH [Long 1975, Long 1973]
Cofactors in Limulus polyphemus: NAD+ [Long 1975, Long 1973]; NADH [Long 1975, Long 1973]
Inhibitors (-) in Limulus polyphemus: iodoacetamide [Long 1975]; iodoacetate [Long 1975]; oxamate [Long 1975]; p-hydroxymercuribenzoate [Long 1975, Long 1973]
KM in Limulus polyphemus: 0.00021 mM for NADH [Long 1975]; 0.00044 mM for NAD+ [Long 1975]; 0.07 mM for pyruvate [Long 1975]; 3.8 mM for (R)-lactate [Long 1975]
kcat in Limulus polyphemus: 633 s-1 for NADH [Long 1975]
Source tissue in Limulus polyphemus: skeletal muscle [Long 1975]
Subunits in Limulus polyphemus: dimer (2 * 35000, gel filtration) [Long 1975, Long 1973]
Molecular weight in Limulus polyphemus: 35000 Da (2 * 35000, gel filtration) [Long 1975, Long 1973]; 70000-80000 Da (gel filtration, equilibrium sedimentation) [Long 1975, Long 1973]
Thermal stability in Limulus polyphemus: 50 °C (3 min, 5% loss of activity) [Long 1975]; 60 °C (3 min, 90% loss of activity) [Long 1975]
Stability in Limulus polyphemus: 2-mercaptoethanol and EDTA stabilize [Long 1975]

Protein in Neisseria meningitidis: studied in [Erwin 1993]
Natural substrates and products in Neisseria meningitidis: (R)-lactate + NAD+ -> pyruvate + NADH [Erwin 1993]
Cofactors in Neisseria meningitidis: NAD+ [Erwin 1993]; NADH [Erwin 1993]
Metals and ions in Neisseria meningitidis: Ca2+ [Erwin 1993]; Mg2+ [Erwin 1993]
Inhibitors (-) in Neisseria meningitidis: CoCl2 [Erwin 1993]; Cu2+ [Erwin 1993]; D-malate [Erwin 1993]; D-Tartrate [Erwin 1993]; MnCl2 [Erwin 1993]; NiCl2 [Erwin 1993]; oxamate [Erwin 1993]; pyruvate [Erwin 1993]; ZnCl2 [Erwin 1993]
KM in Neisseria meningitidis: 0.59 mM for (R)-lactate [Erwin 1993]
Localisation in Neisseria meningitidis: plasma membrane (spheroplast membrane) [Erwin 1993]
Molecular weight in Neisseria meningitidis: 70000 Da (SDS-PAGE) [Erwin 1993]
pH optimum in Neisseria meningitidis: 8 [Erwin 1993]
Cloning in Neisseria meningitidis: expression in Escherichia coli [Erwin 1993]

Protein in Lactobacillus delbrueckii: studied in [Garvie 1980]; gene ldhA [Okino 2008]
Natural substrates and products in Lactobacillus delbrueckii: (R)-lactate + NAD+ -> pyruvate + NADH [Garvie 1980]; pyruvate + NADH + H+ <=> (R)-lactate + NAD+ [Okino 2008]
Substrates and products in Lactobacillus delbrueckii: pyruvate + NADH + H+ <=> (R)-lactate + NAD+ (a highly stereospecific reaction leading to 98-99%optical purity of the product) [Okino 2008]
Cofactors in Lactobacillus delbrueckii: NAD+ [Garvie 1980]; NADH [Garvie 1980]
Metals and ions in Lactobacillus delbrueckii: Mg2+ [Okino 2008]; Mn2+ [Okino 2008]
Inhibitors (-) in Lactobacillus delbrueckii: ADP [Garvie 1980]; ATP [Garvie 1980]; iodoacetamide [Garvie 1980]; iodoacetate [Garvie 1980]; oxamate [Garvie 1980]
Specific activity in Lactobacillus delbrueckii: activity of the recombinant enzyme in Corynebacerium glutamicum compared to the wild-type enzyme in Lactobacillus delbrueckii, overview [Okino 2008]
pH optimum in Lactobacillus delbrueckii: 7.5 (assay at) [Okino 2008]
Cloning in Lactobacillus delbrueckii: gene ldhA, expression in an enzyme-deficient ldhA-null Corynebacterium glutamicum strain resulting in increased production of D-lactate [Okino 2008]
Names used in Lactobacillus delbrueckii: D-lactate dehydrogenase [Okino 2008]; D-LDH [Okino 2008]

References:
[Garvie 1980] Garvie, E.I. Bacterial lactate dehydrogenases (1980), Microbiol. Rev., 44, 106-139.
[Storey 1977] Storey, K.B. Lactate dehydrogenase in tissue extracts of the land snail, Helix aspersa: unique adaptation of LDH subunits in a facultative anaerobe (1977), Comp. Biochem. Physiol. B, 56, 181-187.
[Long 1979] Long, G.L.; Ellington, W.R.; Duda, T.F. Comparative enzymology and physiological role of D-lactate dehydrogenase from the foot muscle of two gastropod molluscs (1979), J. Exp. Zool., 207, 237-248.
[Long 1975] Long, G.L. D-Lactate dehydrogenase from the horseshoe crab (1975), Methods Enzymol., 41B, 313-323.
[Long 1973] Long, G.L.; Kaplan, N.O. Diphosphopyridine nucleotide-linked D-lactate dehydrogenases from the horseshoe crab, Limulus polyphemus and the seaworm, Nereis virens. I. Physical and chemical properties (1973), Arch. Biochem. Biophys., 154, 696-710.
[Erwin 1993] Erwin, A.L.; Gotschlich, E.C. Oxidation of D-lactate and L-lactate by Neisseria meningitidis: Purification and cloning of meningococcal D-lactate dehydrogenase (1993), J. Bacteriol., 175, 6382-6391.
[Isobe 2002] Isobe, K.; Koide, Y.; Yokoe, M.; Wakao, N. Crystallization and some properties of D-lactate dehydrogenase from Staphylococcus sp. LDH-1 (2002), J. Biosci. Bioeng., 94, 330-335.
[Iino 2003] Iino, T.; Uchimura, T.; Komagata, K. The effect of sodium acetate on the activity of L- and D-lactate dehydrogenases in Lactobacillus sakei NRIC 1071T and other lactic acid bacteria (2003), J. Gen. Appl. Microbiol., 49, 51-58.
[Schmidt 1992] Schmidt, E.; Ghisalba, O.; Gygax, D.; Sedelmeier, G. Optimization of a process for the production of (R)-2-hydroxy-4-phenylbutyric acid - an intermediate for inhibitors of angiotonsin converting enzyme (1992), J. Biotechnol., 24, 315-327.
[Okino 2008] Okino, S.; Suda, M.; Fujikura, K.; Inui, M.; Yukawa, H. Production of D-lactic acid by Corynebacterium glutamicum under oxygen deprivation (2008), Appl. Microbiol. Biotechnol., 78, 449-454.
[Mazzei 2007] Mazzei, F.; Botre, F.; Favero, G. Peroxidase based biosensors for the selective determination of D,L-lactic acid and L-malic acid in wines (2007), Microchem. J., 87, 81-86.
[Okano 2009] Okano, K.; Yoshida, S.; Yamada, R.; Tanaka, T.; Ogino, C.; Fukuda, H.; Kondo, A. Improved production of homo-D-lactic acid via xylose fermentation by introduction of xylose assimilation genes and redirection of the phosphoketolase pathway to the pentose phosphate pathway in L-Lactate dehydrogenase gene-deficient Lactobacillus plantarum (2009), Appl. Environ. Microbiol., 75, 7858-7861.
[Yao 2016] Yao, P.; Cui, Y.; Yu, S.; Du, Y.; Feng, J.; Wu, Q.; Zhu, D. Efficient biosynthesis of (R)- or (S)-2-hydroxybutyrate from L-threonine through a synthetic biology approach (2016), Adv. Synth. Catal., 358, 2923-2928.
[Wang 2014] Wang, L.; Cai, Y.; Zhu, L.; Guo, H.; Yu, B. Major role of NAD-dependent lactate dehydrogenases in the production of L-lactic acid with high optical purity by the thermophile Bacillus coagulans (2014), Appl. Environ. Microbiol., 80, 7134-7141.
[Li 2016] Li, C.; Tao, F.; Xu, P. Carbon flux trapping: highly efficient production of polymer-grade D-lactic acid with a thermophilic D-lactate dehydrogenase (2016), ChemBioChem, 17, 1491-1494.
[Wang 2018a] Wang, X.; Yu, Z.; Tang, J.; Yi, D.; Chen, S. Efficient production of (R)-(-)-2-hydroxy-4-phenylbutyric acid by recombinant Pichia pastoris expressing engineered D-lactate dehydrogenase from Lactobacillus plantarum with a single-site mutation (2018), Bioprocess Biosyst. Eng., 41, 1383-1390 .
[Liu 2020] Liu, Y.; Li, Q.; Wang, L.; Guo, X.; Wang, J.; Wang, Q.; Zhao, Z.K. Engineering D-lactate dehydrogenase to favor an non-natural cofactor nicotinamide cytosine dinucleotide (2020), ChemBioChem, 21, 1972-1975 .
[Wang 2018b] Wang, Y.; Bai, Y.; Fan, T.; Zheng, X.; Cai, Y. Reducing 3,4-dihydroxyphenylpyruvic acid to D-3,4-dihydroxyphenyllactic acid via a coenzyme nonspecific D-lactate dehydrogenase from Lactobacillus reuteri (2018), J. Appl. Microbiol., 125, 1739-1748 .
[Chen 2017] Chen, L.; Bai, Y.; Fan, T.P.; Zheng, X.; Cai, Y. Characterization of a D-lactate dehydrogenase from Lactobacillus fermentum JN248 with high phenylpyruvate reductive activity (2017), J. Food Sci., 82, 2269-2275 .
[Deka 2020] Deka, R.; Liu, W.; Norgard, M.; Brautigam, C. Biophysical and biochemical characterization of tp0037, a D-lactate dehydrogenase, supports an acetogenic energy conservation pathway in Treponema pallidum (2020), mBio, 11, e02249 .